# Proliferating  cells, shoot

Organism: Solanum lycopersicum
Source: GreenCells
Tissue: shoot

Markers from single-cell data (mRNA) (1215):
- gene:Solyc09g150109.1
- gene:Solyc03g117730.3
- gene:Solyc12g019055.1
- gene:Solyc11g005090.2
- gene:Solyc01g068280.3
- gene:Solyc10g074720.3
- gene:Solyc03g025900.3
- gene:Solyc09g010060.3
- gene:Solyc04g071660.3
- gene:Solyc12g008420.3
- gene:Solyc04g082840.4
- gene:Solyc04g081145.1
- gene:Solyc11g066470.1
- gene:Solyc09g065120.4
- gene:Solyc02g087980.3
- gene:Solyc01g087500.3
- gene:Solyc04g079130.2
- gene:Solyc11g072627.1
- gene:Solyc02g062170.3
- gene:Solyc07g066050.4
- gene:Solyc03g096870.3
- gene:Solyc06g072830.4
- gene:Solyc07g066040.1
- gene:Solyc02g088830.4
- gene:Solyc07g043070.3
- gene:Solyc03g032190.3
- gene:Solyc08g006790.4
- gene:Solyc05g014370.3
- gene:Solyc05g055680.4
- gene:Solyc01g009040.4
- gene:Solyc04g082430.3
- gene:Solyc09g015170.4
- gene:Solyc08g078640.3
- gene:Solyc08g082070.3
- gene:Solyc10g080360.1
- gene:Solyc04g082355.1
- gene:Solyc11g065190.3
- gene:Solyc06g043150.4
- gene:Solyc02g082820.3
- gene:Solyc01g080750.3
- gene:Solyc06g083670.4
- gene:Solyc02g072500.3
- gene:Solyc01g087080.4
- gene:Solyc09g075550.3
- gene:Solyc06g053760.3
- gene:Solyc07g065530.1
- gene:Solyc02g070210.3
- gene:Solyc02g083890.4
- gene:Solyc01g106540.4
- gene:Solyc08g082480.3
- gene:Solyc03g120950.3
- gene:Solyc04g082380.4
- gene:Solyc10g080950.2
- gene:Solyc12g005480.2
- gene:Solyc03g007130.4
- gene:Solyc07g053700.4
- gene:Solyc02g083640.4
- gene:Solyc10g008210.3
- gene:Solyc10g005480.3
- gene:Solyc03g121080.3
- gene:Solyc06g072810.4
- gene:Solyc07g007190.3
- gene:Solyc02g069680.3
- gene:Solyc08g066050.3
- gene:Solyc06g008980.3
- gene:Solyc05g053060.1
- gene:Solyc03g025160.4
- gene:Solyc12g057140.1
- gene:Solyc03g119220.3
- gene:Solyc06g070970.3
- gene:Solyc11g066350.2
- gene:Solyc06g063020.4
- gene:Solyc04g082900.4
- gene:Solyc07g065210.4
- gene:Solyc08g005000.4
- gene:Solyc02g069630.3
- gene:Solyc02g081440.4
- gene:Solyc09g074470.3
- gene:Solyc02g087880.3
- gene:Solyc10g081160.2
- gene:Solyc02g030130.4
- gene:Solyc02g093720.3
- gene:Solyc09g042710.3
- gene:Solyc07g064030.4
- gene:Solyc01g010310.4
- gene:Solyc09g057630.3
- gene:Solyc01g098980.4
- gene:Solyc02g078780.3
- gene:Solyc12g008580.2
- gene:Solyc05g012380.3
- gene:Solyc10g085020.3
- gene:Solyc10g080370.1
- gene:Solyc10g085910.2
- gene:Solyc09g010210.3
- gene:Solyc12g008680.3
- gene:Solyc04g074730.1
- gene:Solyc10g078580.1
- gene:Solyc07g053430.4
- gene:Solyc11g072840.1
- gene:Solyc11g073260.2
- gene:Solyc11g072860.2
- gene:Solyc06g084430.4
- gene:Solyc09g074300.1
- gene:Solyc05g054610.1
- gene:Solyc06g005430.1
- gene:Solyc11g007930.1
- gene:Solyc06g074780.1
- gene:Solyc06g074790.2
- gene:Solyc01g080600.4
- gene:Solyc09g082710.3
- gene:Solyc11g065760.2
- gene:Solyc04g007890.3
- gene:Solyc12g056540.1
- gene:Solyc11g066160.1
- gene:Solyc11g066430.2
- gene:Solyc09g083380.4
- gene:Solyc06g075800.1
- gene:Solyc06g075930.1
- gene:Solyc06g005420.1
- gene:Solyc01g079110.4
- gene:Solyc06g075850.1
- gene:Solyc04g008820.3
- gene:Solyc12g011455.1
- gene:Solyc07g053790.2
- gene:Solyc07g042080.4
- gene:Solyc07g066540.1
- gene:Solyc06g075580.4
- gene:Solyc09g062970.1
- gene:Solyc12g005020.2
- gene:Solyc12g011010.2
- gene:Solyc03g117280.4
- gene:Solyc01g101060.4
- gene:Solyc01g108670.4
- gene:Solyc02g081030.4
- gene:Solyc11g069430.2
- gene:Solyc06g074260.4
- gene:Solyc04g050490.4
- gene:Solyc06g064820.3
- gene:Solyc01g112080.3
- gene:Solyc10g083520.2
- gene:Solyc02g083580.4
- gene:Solyc03g117560.3
- gene:Solyc02g080330.4
- gene:Solyc11g018500.3
- gene:Solyc11g072630.2
- gene:Solyc11g012020.2
- gene:Solyc09g010810.3
- gene:Solyc01g079530.4
- gene:Solyc11g072280.3
- gene:Solyc04g016080.2
- gene:Solyc02g067950.4
- gene:Solyc12g007020.2
- gene:Solyc01g095650.4
- gene:Solyc07g045010.3
- gene:Solyc02g069560.3
- gene:Solyc10g054080.3
- gene:Solyc09g011740.4
- gene:Solyc06g065680.3
- gene:Solyc09g075970.3
- gene:Solyc11g066130.1
- gene:Solyc04g077540.4
- gene:Solyc06g082850.4
- gene:Solyc03g113090.3
- gene:Solyc09g007340.4
- gene:Solyc05g008840.2
- gene:Solyc11g032120.2
- gene:Solyc03g065237.1
- gene:Solyc03g113450.4
- gene:Solyc01g107160.3
- gene:Solyc03g006040.3
- gene:Solyc08g075080.3
- gene:Solyc07g042580.3
- gene:Solyc04g076310.4
- gene:Solyc05g006240.4
- gene:Solyc09g056170.3
- gene:Solyc02g078040.3
- gene:Solyc12g100000.3
- gene:Solyc03g083970.3
- gene:Solyc11g071730.3
- gene:Solyc04g049360.3
- gene:Solyc03g115150.4
- gene:Solyc08g042030.3
- gene:Solyc02g092950.3
- gene:Solyc10g083310.2
- gene:Solyc03g119490.4
- gene:Solyc05g007830.3
- gene:Solyc09g005750.3
- gene:Solyc01g108140.4
- gene:Solyc11g020960.2
- gene:Solyc03g026340.4
- gene:Solyc12g008490.2
- gene:Solyc09g060215.1
- gene:Solyc01g005010.4
- gene:Solyc11g013240.3
- gene:Solyc07g066660.4
- gene:Solyc05g007160.3
- gene:Solyc12g089010.3
- gene:Solyc04g073970.4
- gene:Solyc06g083080.3
- gene:Solyc09g059515.1
- gene:Solyc07g049580.3
- gene:Solyc07g042300.1
- gene:Solyc01g006100.4
- gene:Solyc09g014400.3
- gene:Solyc01g066900.4
- gene:Solyc10g086340.1
- gene:Solyc11g012860.3
- gene:Solyc08g068320.3
- gene:Solyc05g008800.4
- gene:Solyc08g005800.4
- gene:Solyc08g079710.3
- gene:Solyc06g075370.3
- gene:Solyc09g009220.4
- gene:Solyc04g011540.4
- gene:Solyc01g098500.3
- gene:Solyc03g005470.3
- gene:Solyc01g091620.3
- gene:Solyc09g091920.3
- gene:Solyc07g063590.4
- gene:Solyc03g083560.1
- gene:Solyc01g091230.3
- gene:Solyc11g012870.2
- gene:Solyc04g005910.3
- gene:Solyc11g017380.2
- gene:Solyc11g005330.2
- gene:Solyc04g055160.3
- gene:Solyc08g068580.4
- gene:Solyc11g068910.3
- gene:Solyc03g120810.4
- gene:Solyc12g077590.2
- gene:Solyc01g006370.3
- gene:Solyc09g065590.3
- gene:Solyc03g019960.3
- gene:Solyc09g091450.3
- gene:Solyc03g096670.3
- gene:Solyc01g099520.3
- gene:Solyc06g076640.3
- gene:Solyc11g008090.2
- gene:Solyc11g045100.2
- gene:Solyc10g011870.3
- gene:Solyc01g090240.3
- gene:Solyc08g079760.4
- gene:Solyc04g058190.3
- gene:Solyc07g019530.3
- gene:Solyc10g076990.3
- gene:Solyc02g064960.3
- gene:Solyc09g075480.3
- gene:Solyc05g006020.3
- gene:Solyc02g094520.3
- gene:Solyc07g049300.3
- gene:Solyc03g093260.3
- gene:Solyc09g065010.4
- gene:Solyc05g052490.3
- gene:Solyc08g067960.3
- gene:Solyc08g067180.4
- gene:Solyc03g111030.3
- gene:Solyc04g039730.3
- gene:Solyc12g055720.2
- gene:Solyc02g078720.4
- gene:Solyc08g065850.1
- gene:Solyc05g050600.3
- gene:Solyc05g055290.3
- gene:Solyc09g020010.2
- gene:Solyc08g059800.3
- gene:Solyc11g062440.2
- gene:Solyc11g066770.3
- gene:Solyc08g081310.4
- gene:Solyc08g007590.3
- gene:Solyc10g084970.2
- gene:Solyc09g082370.4
- gene:Solyc12g019710.1
- gene:Solyc06g065480.4
- gene:Solyc02g089550.3
- gene:Solyc09g015080.3
- gene:Solyc05g025750.3
- gene:Solyc01g057090.4
- gene:Solyc01g104490.3
- gene:Solyc04g076810.4
- gene:Solyc10g045390.2
- gene:Solyc01g105010.3
- gene:Solyc01g103570.3
- gene:Solyc05g023800.3
- gene:Solyc04g012030.3
- gene:Solyc03g079950.4
- gene:Solyc01g100530.3
- gene:Solyc11g010560.3
- gene:Solyc09g090040.3
- gene:Solyc08g041890.4
- gene:Solyc03g150102.1
- gene:Solyc03g063340.3
- gene:Solyc05g050740.3
- gene:Solyc01g099630.4
- gene:Solyc08g079700.3
- gene:Solyc08g006890.3
- gene:Solyc07g065940.1
- gene:Solyc11g039650.2
- gene:Solyc06g083880.2
- gene:Solyc01g091000.4
- gene:Solyc02g082690.3
- gene:Solyc07g065090.2
- gene:Solyc08g065890.3
- gene:Solyc02g068070.4
- gene:Solyc01g087560.3
- gene:Solyc07g020960.3
- gene:Solyc11g071640.3
- gene:Solyc04g009050.4
- gene:Solyc10g045380.2
- gene:Solyc04g015620.3
- gene:Solyc08g077260.3
- gene:Solyc03g116060.4
- gene:Solyc01g006360.4
- gene:Solyc01g099930.3
- gene:Solyc12g056230.2
- gene:Solyc02g071860.4
- gene:Solyc02g086250.4
- gene:Solyc09g089670.3
- gene:Solyc09g082830.4
- gene:Solyc08g014130.3
- gene:Solyc11g006230.3
- gene:Solyc02g064640.4
- gene:Solyc01g094630.3
- gene:Solyc08g005400.4
- gene:Solyc01g089850.4
- gene:Solyc07g056650.4
- gene:Solyc01g107370.3
- gene:Solyc02g078640.3
- gene:Solyc11g011480.2
- gene:Solyc06g048470.4
- gene:Solyc09g064200.4
- gene:Solyc08g077850.2
- gene:Solyc04g078470.3
- gene:Solyc07g041150.4
- gene:Solyc05g014240.4
- gene:Solyc01g009340.4
- gene:Solyc12g099290.2
- gene:Solyc01g092950.3
- gene:Solyc09g065485.1
- gene:Solyc12g010400.2
- gene:Solyc04g077490.3
- gene:Solyc07g054300.3
- gene:Solyc08g080960.4
- gene:Solyc01g111310.3
- gene:Solyc06g072290.3
- gene:Solyc06g053450.4
- gene:Solyc08g016090.4
- gene:Solyc08g081940.3
- gene:Solyc04g071500.4
- gene:Solyc01g096780.4
- gene:Solyc08g075520.4
- gene:Solyc06g073400.3
- gene:Solyc02g032300.3
- gene:Solyc02g089065.1
- gene:Solyc01g105820.3
- gene:Solyc09g075850.3
- gene:Solyc02g067580.3
- gene:Solyc06g053600.4
- gene:Solyc01g094690.4
- gene:Solyc07g009130.4
- gene:Solyc08g041980.3
- gene:Solyc01g009620.3
- gene:Solyc01g011340.3
- gene:Solyc03g043770.4
- gene:Solyc08g076320.3
- gene:Solyc02g077740.3
- gene:Solyc08g067970.3
- gene:Solyc11g010200.3
- gene:Solyc09g059970.3
- gene:Solyc11g042880.3
- gene:Solyc09g074360.4
- gene:Solyc11g039880.2
- gene:Solyc08g080470.3
- gene:Solyc02g089370.2
- gene:Solyc01g079610.3
- gene:Solyc11g069520.2
- gene:Solyc06g074820.3
- gene:Solyc01g095200.3
- gene:Solyc07g008970.4
- gene:Solyc09g011690.4
- gene:Solyc10g051340.2
- gene:Solyc04g077020.3
- gene:Solyc07g007140.3
- gene:Solyc01g067895.1
- gene:Solyc04g082140.3
- gene:Solyc12g088990.2
- gene:Solyc06g065650.3
- gene:Solyc05g005000.4
- gene:Solyc07g020800.3
- gene:Solyc07g043320.3
- gene:Solyc11g005370.2
- gene:Solyc05g006160.4
- gene:Solyc05g009360.4
- gene:Solyc08g074600.4
- gene:Solyc06g048460.2
- gene:Solyc03g063760.4
- gene:Solyc03g122040.4
- gene:Solyc02g080160.4
- gene:Solyc07g041510.3
- gene:Solyc02g091840.3
- gene:Solyc07g066340.3
- gene:Solyc06g036080.4
- gene:Solyc12g019860.2
- gene:Solyc01g110310.3
- gene:Solyc01g102330.3
- gene:Solyc03g121540.3
- gene:Solyc06g071200.3
- gene:Solyc06g051260.4
- gene:Solyc06g005080.4
- gene:Solyc07g043560.4
- gene:Solyc04g074510.3
- gene:Solyc03g078400.3
- gene:Solyc10g005640.4
- gene:Solyc06g053810.3
- gene:Solyc04g070980.4
- gene:Solyc03g111570.4
- gene:Solyc05g010400.3
- gene:Solyc03g111600.4
- gene:Solyc01g073650.3
- gene:Solyc03g112620.4
- gene:Solyc01g091770.4
- gene:Solyc02g071870.4
- gene:Solyc06g083530.3
- gene:Solyc03g007040.4
- gene:Solyc12g095800.2
- gene:Solyc02g078800.4
- gene:Solyc05g017980.3
- gene:Solyc07g008010.4
- gene:Solyc01g090860.3
- gene:Solyc08g067030.3
- gene:Solyc04g007910.3
- gene:Solyc09g008940.4
- gene:Solyc04g054180.4
- gene:Solyc11g005340.3
- gene:Solyc07g042440.3
- gene:Solyc10g081580.3
- gene:Solyc10g006000.4
- gene:Solyc01g103020.4
- gene:Solyc03g118350.4
- gene:Solyc07g056260.4
- gene:Solyc06g005190.4
- gene:Solyc06g066060.3
- gene:Solyc03g025230.3
- gene:Solyc09g092040.3
- gene:Solyc04g007220.4
- gene:Solyc01g091370.4
- gene:Solyc09g065720.4
- gene:Solyc06g036260.3
- gene:Solyc05g016230.3
- gene:Solyc02g079220.4
- gene:Solyc01g006350.4
- gene:Solyc09g010380.3
- gene:Solyc03g095230.2
- gene:Solyc10g007790.3
- gene:Solyc02g020910.4
- gene:Solyc01g103530.3
- gene:Solyc06g071920.4
- gene:Solyc05g006420.3
- gene:Solyc08g059760.3
- gene:Solyc04g045340.3
- gene:Solyc01g091090.4
- gene:Solyc03g096920.3
- gene:Solyc03g044100.4
- gene:Solyc12g056210.3
- gene:Solyc07g062860.3
- gene:Solyc12g009120.2
- gene:Solyc01g006190.3
- gene:Solyc01g112240.4
- gene:Solyc05g056030.3
- gene:Solyc05g010440.2
- gene:Solyc11g062410.3
- gene:Solyc03g043960.3
- gene:Solyc01g103340.4
- gene:Solyc08g066580.4
- gene:Solyc09g055350.3
- gene:Solyc04g005340.2
- gene:Solyc01g005590.2
- gene:Solyc04g077470.3
- gene:Solyc02g061790.4
- gene:Solyc09g065540.3
- gene:Solyc03g007120.3
- gene:Solyc06g008040.3
- gene:Solyc11g008100.3
- gene:Solyc04g078690.3
- gene:Solyc08g006480.3
- gene:Solyc05g023750.3
- gene:Solyc01g099300.3
- gene:Solyc02g093210.3
- gene:Solyc07g005180.3
- gene:Solyc04g009820.3
- gene:Solyc04g025870.4
- gene:Solyc07g041770.1
- gene:Solyc10g078330.2
- gene:Solyc01g107260.4
- gene:Solyc05g005580.3
- gene:Solyc06g073610.3
- gene:Solyc03g119940.3
- gene:Solyc06g050560.3
- gene:Solyc02g067970.4
- gene:Solyc03g031780.4
- gene:Solyc02g071830.3
- gene:Solyc02g067100.3
- gene:Solyc01g106750.2
- gene:Solyc12g014420.2
- gene:Solyc02g093760.4
- gene:Solyc04g081550.3
- gene:Solyc03g150157.1
- gene:Solyc09g072800.3
- gene:Solyc02g150127.1
- gene:Solyc06g048850.3
- gene:Solyc12g095870.3
- gene:Solyc07g049565.1
- gene:Solyc01g099270.2
- gene:Solyc07g049563.1
- gene:Solyc02g083130.4
- gene:Solyc12g019890.2
- gene:Solyc07g042560.4
- gene:Solyc10g047610.3
- gene:Solyc03g114380.4
- gene:Solyc01g103070.2
- gene:Solyc02g082100.4
- gene:Solyc05g014270.4
- gene:Solyc06g053695.1
- gene:Solyc07g038160.4
- gene:Solyc03g025470.4
- gene:Solyc09g031790.4
- gene:Solyc03g005620.4
- gene:Solyc02g066803.1
- gene:Solyc01g090040.3
- gene:Solyc06g074190.3
- gene:Solyc08g016380.1
- gene:Solyc07g054690.1
- gene:Solyc04g081340.3
- gene:Solyc11g010920.3
- gene:Solyc12g011290.2
- gene:Solyc09g082180.3
- gene:Solyc06g064940.3
- gene:Solyc04g076100.4
- gene:Solyc02g093930.4
- gene:Solyc09g097860.4
- gene:Solyc01g109870.3
- gene:Solyc07g065460.1
- gene:Solyc07g054000.3
- gene:Solyc07g063560.4
- gene:Solyc02g077090.4
- gene:Solyc08g006550.4
- gene:Solyc03g006420.4
- gene:Solyc04g074760.3
- gene:Solyc02g092790.3
- gene:Solyc01g109590.3
- gene:Solyc09g090320.2
- gene:Solyc01g060410.4
- gene:Solyc04g064760.3
- gene:Solyc01g111660.4
- gene:Solyc04g081450.3
- gene:Solyc02g090200.3
- gene:Solyc08g079090.4
- gene:Solyc01g065530.3
- gene:Solyc07g048110.4
- gene:Solyc07g047830.3
- gene:Solyc11g006410.2
- gene:Solyc05g015980.3
- gene:Solyc04g078940.3
- gene:Solyc05g005160.3
- gene:Solyc09g075360.4
- gene:Solyc03g006590.3
- gene:Solyc05g007660.2
- gene:Solyc08g081190.3
- gene:Solyc10g055630.2
- gene:Solyc09g009210.4
- gene:Solyc10g084280.2
- gene:Solyc07g064610.3
- gene:Solyc05g013580.4
- gene:Solyc03g007170.3
- gene:Solyc11g069590.2
- gene:Solyc04g080370.3
- gene:Solyc12g056220.2
- gene:Solyc03g083900.4
- gene:Solyc10g086410.3
- gene:Solyc01g090230.3
- gene:Solyc03g006050.4
- gene:Solyc07g008900.4
- gene:Solyc03g045050.4
- gene:Solyc11g008510.3
- gene:Solyc04g077570.1
- gene:Solyc03g119990.4
- gene:Solyc08g083310.3
- gene:Solyc03g114730.3
- gene:Solyc02g094560.3
- gene:Solyc07g052980.3
- gene:Solyc07g054850.3
- gene:Solyc02g032960.2
- gene:Solyc05g055170.3
- gene:Solyc01g079340.3
- gene:Solyc06g073300.1
- gene:Solyc04g074410.2
- gene:Solyc02g005305.1
- gene:Solyc08g076340.3
- gene:Solyc01g095990.3
- gene:Solyc09g072980.2
- gene:Solyc10g083630.2
- gene:Solyc02g062460.4
- gene:Solyc08g065440.4
- gene:Solyc09g065640.3
- gene:Solyc10g038190.2
- gene:Solyc01g111020.3
- gene:Solyc08g067050.3
- gene:Solyc05g008300.3
- gene:Solyc03g112360.1
- gene:Solyc06g082140.3
- gene:Solyc02g038804.1
- gene:Solyc01g101120.4
- gene:Solyc04g078320.4
- gene:Solyc05g053440.4
- gene:Solyc02g092430.1
- gene:Solyc07g053630.4
- gene:Solyc01g104370.4
- gene:Solyc10g053970.2
- gene:Solyc12g013900.3
- gene:Solyc05g008860.4
- gene:Solyc01g068045.1
- gene:Solyc02g081430.3
- gene:Solyc01g103400.4
- gene:Solyc11g010690.3
- gene:Solyc10g079830.3
- gene:Solyc04g026100.1
- gene:Solyc01g080890.2
- gene:Solyc12g010350.3
- gene:Solyc01g097000.3
- gene:Solyc04g014390.3
- gene:Solyc06g007210.3
- gene:Solyc01g005120.3
- gene:Solyc06g066660.4
- gene:Solyc08g076520.3
- gene:Solyc02g092800.3
- gene:Solyc10g007500.4
- gene:Solyc01g068530.3
- gene:Solyc12g099330.2
- gene:Solyc09g091430.4
- gene:Solyc03g112850.3
- gene:Solyc07g005330.3
- gene:Solyc06g074430.4
- gene:Solyc04g082770.4
- gene:Solyc01g111300.4
- gene:Solyc09g061280.4
- gene:Solyc02g094490.4
- gene:Solyc07g054430.3
- gene:Solyc12g008700.3
- gene:Solyc06g064630.3
- gene:Solyc07g005050.3
- gene:Solyc09g009260.3
- gene:Solyc05g055640.4
- gene:Solyc06g048950.3
- gene:Solyc10g086760.2
- gene:Solyc07g054500.4
- gene:Solyc10g008990.4
- gene:Solyc11g020877.1
- gene:Solyc11g044230.3
- gene:Solyc06g007510.3
- gene:Solyc06g008170.3
- gene:Solyc08g083380.2
- gene:Solyc03g120780.3
- gene:Solyc06g065590.4
- gene:Solyc01g097020.4
- gene:Solyc07g008330.3
- gene:Solyc08g075700.3
- gene:Solyc04g081090.3
- gene:Solyc09g008230.3
- gene:Solyc08g076200.4
- gene:Solyc07g005720.3
- gene:Solyc08g005020.3
- gene:Solyc11g010230.2
- gene:Solyc03g124030.4
- gene:Solyc01g100860.3
- gene:Solyc01g100870.3
- gene:Solyc01g008950.4
- gene:Solyc02g089820.4
- gene:Solyc03g118200.4
- gene:Solyc05g046390.3
- gene:Solyc08g068180.3
- gene:Solyc10g078960.2
- gene:Solyc07g065170.3
- gene:Solyc11g066060.3
- gene:Solyc01g087890.3
- gene:Solyc07g009330.4
- gene:Solyc12g055760.2
- gene:Solyc10g086020.3
- gene:Solyc10g018300.3
- gene:Solyc08g079170.3
- gene:Solyc03g097250.4
- gene:Solyc09g072865.1
- gene:Solyc08g016010.3
- gene:Solyc03g119130.3
- gene:Solyc08g083120.3
- gene:Solyc09g007350.3
- gene:Solyc05g009820.4
- gene:Solyc12g039120.2
- gene:Solyc03g096360.4
- gene:Solyc06g071720.1
- gene:Solyc10g006270.4
- gene:Solyc06g083680.3
- gene:Solyc04g010240.3
- gene:Solyc03g083520.4
- gene:Solyc02g094440.4
- gene:Solyc08g008230.3
- gene:Solyc12g042080.2
- gene:Solyc01g088610.4
- gene:Solyc11g006690.1
- gene:Solyc01g111400.4
- gene:Solyc11g012110.2
- gene:Solyc12g008720.2
- gene:Solyc10g086065.1
- gene:Solyc07g066380.4
- gene:Solyc08g076460.3
- gene:Solyc08g082170.4
- gene:Solyc08g080830.3
- gene:Solyc03g005050.3
- gene:Solyc08g081945.1
- gene:Solyc05g053780.4
- gene:Solyc05g053070.4
- gene:Solyc08g077280.1
- gene:Solyc10g005960.1
- gene:Solyc02g084590.4
- gene:Solyc01g104680.4
- gene:Solyc09g008800.3
- gene:Solyc04g005680.4
- gene:Solyc07g005600.4
- gene:Solyc06g072280.3
- gene:Solyc06g083820.3
- gene:Solyc09g065330.3
- gene:Solyc03g123500.4
- gene:Solyc02g088220.3
- gene:Solyc02g094470.3
- gene:Solyc02g085540.1
- gene:Solyc03g025520.4
- gene:Solyc02g065790.3
- gene:Solyc02g081420.3
- gene:Solyc02g032970.4
- gene:Solyc08g074630.2
- gene:Solyc03g005740.3
- gene:Solyc02g062725.1
- gene:Solyc01g079680.3
- gene:Solyc02g072180.3
- gene:Solyc07g056270.3
- gene:Solyc05g055230.2
- gene:Solyc02g092270.3
- gene:Solyc10g086150.2
- gene:Solyc02g068150.4
- gene:Solyc06g036720.4
- gene:Solyc06g009210.4
- gene:Solyc03g098050.3
- gene:Solyc12g008730.3
- gene:Solyc05g012160.3
- gene:Solyc06g051210.3
- gene:Solyc12g008860.3
- gene:Solyc11g066900.2
- gene:Solyc04g015370.3
- gene:Solyc04g082235.1
- gene:Solyc07g007500.3
- gene:Solyc01g101000.3
- gene:Solyc10g005880.3
- gene:Solyc09g082320.3
- gene:Solyc01g107340.4
- gene:Solyc11g073250.2
- gene:Solyc04g011390.1
- gene:Solyc10g006560.4
- gene:Solyc01g099410.3
- gene:Solyc01g086820.4
- gene:Solyc02g077480.1
- gene:Solyc05g055440.1
- gene:Solyc06g072240.1
- gene:Solyc11g007920.1
- gene:Solyc09g010400.3
- gene:Solyc10g008910.1
- gene:Solyc01g074000.3
- gene:Solyc02g038690.1
- gene:Solyc02g082700.3
- gene:Solyc06g075960.1
- gene:Solyc06g075830.2
- gene:Solyc12g005270.2
- gene:Solyc06g005390.1
- gene:Solyc06g084020.4
- gene:Solyc04g074580.1
- gene:Solyc03g005220.4
- gene:Solyc07g025380.3
- gene:Solyc09g066100.3
- gene:Solyc02g063060.4
- gene:Solyc03g071620.2
- gene:Solyc12g100330.2
- gene:Solyc02g084240.3
- gene:Solyc03g032130.4
- gene:Solyc06g060860.2
- gene:Solyc06g072660.4
- gene:Solyc12g013510.1
- gene:Solyc07g062100.4
- gene:Solyc04g045630.3
- gene:Solyc01g100030.5.1
- gene:Solyc03g115050.3
- gene:Solyc09g065755.1
- gene:Solyc05g051500.4
- gene:Solyc04g012060.3
- gene:Solyc03g005460.4
- gene:Solyc06g007220.4
- gene:Solyc05g023680.4
- gene:Solyc06g084090.4
- gene:Solyc05g051290.4
- gene:Solyc03g120910.4
- gene:Solyc12g099370.2
- gene:Solyc04g051350.3
- gene:Solyc02g092050.3
- gene:Solyc06g073430.4
- gene:Solyc03g097490.4
- gene:Solyc10g078630.2
- gene:Solyc05g008480.4
- gene:Solyc02g094160.1
- gene:Solyc06g076660.3
- gene:Solyc06g060140.4
- gene:Solyc10g079510.3
- gene:Solyc02g090090.3
- gene:Solyc06g083870.3
- gene:Solyc01g107410.3
- gene:Solyc02g069850.3
- gene:Solyc01g008080.3
- gene:Solyc06g083780.3
- gene:Solyc02g082000.3
- gene:Solyc09g089610.3
- gene:Solyc06g008210.4
- gene:Solyc04g049140.4
- gene:Solyc01g103960.3
- gene:Solyc10g008320.1
- gene:Solyc03g033390.3
- gene:Solyc09g066430.3
- gene:Solyc01g066840.3
- gene:Solyc04g081240.2
- gene:Solyc03g025270.3
- gene:Solyc01g086690.2
- gene:Solyc11g042873.1
- gene:Solyc04g008810.3
- gene:Solyc07g065490.3
- gene:Solyc01g008090.4
- gene:Solyc05g008010.3
- gene:Solyc12g098860.2
- gene:Solyc02g092980.3
- gene:Solyc09g075130.3
- gene:Solyc03g007050.3
- gene:Solyc11g068420.2
- gene:Solyc05g054580.3
- gene:Solyc09g005720.3
- gene:Solyc03g117480.4
- gene:Solyc11g071690.3
- gene:Solyc09g075210.3
- gene:Solyc06g036050.4
- gene:Solyc12g042650.2
- gene:Solyc02g071530.2
- gene:Solyc08g007140.4
- gene:Solyc04g077450.3
- gene:Solyc02g084720.3
- gene:Solyc02g070000.4
- gene:Solyc12g038980.2
- gene:Solyc05g051545.1
- gene:Solyc06g071530.4
- gene:Solyc09g011420.3
- gene:Solyc08g061500.3
- gene:Solyc05g054810.4
- gene:Solyc03g114940.3
- gene:Solyc11g150146.1
- gene:Solyc10g084310.2
- gene:Solyc01g087140.4
- gene:Solyc01g006700.3
- gene:Solyc01g096580.3
- gene:Solyc05g005690.1
- gene:Solyc09g075020.3
- gene:Solyc09g066500.4
- gene:Solyc05g055260.4
- gene:Solyc10g078540.3
- gene:Solyc02g070340.3
- gene:Solyc01g009447.1
- gene:Solyc03g007740.3
- gene:Solyc05g052800.3
- gene:Solyc02g080560.1
- gene:Solyc05g052810.4
- gene:Solyc02g021400.2
- gene:Solyc03g111230.4
- gene:Solyc04g014720.4
- gene:Solyc09g090610.3
- gene:Solyc12g096540.2
- gene:Solyc06g060400.3
- gene:Solyc02g079320.3
- gene:Solyc02g090330.3
- gene:Solyc07g008370.4
- gene:Solyc09g092320.3
- gene:Solyc01g096590.3
- gene:Solyc01g100570.4
- gene:Solyc01g099670.3
- gene:Solyc06g069090.3
- gene:Solyc01g006160.3
- gene:Solyc06g075180.1
- gene:Solyc01g009100.4
- gene:Solyc09g009030.4
- gene:Solyc01g097970.4
- gene:Solyc06g007670.4
- gene:Solyc09g010100.3
- gene:Solyc04g081470.4
- gene:Solyc01g103800.3
- gene:Solyc08g061955.1
- gene:Solyc03g082570.4
- gene:Solyc05g056310.3
- gene:Solyc07g063890.2
- gene:Solyc08g008590.4
- gene:Solyc08g068310.3
- gene:Solyc05g053670.3
- gene:Solyc06g007520.4
- gene:Solyc12g096150.2
- gene:Solyc11g066840.3
- gene:Solyc04g051670.3
- gene:Solyc06g076220.3
- gene:Solyc12g038430.3
- gene:Solyc01g109220.4
- gene:Solyc09g083080.4
- gene:Solyc10g078750.2
- gene:Solyc05g054070.4
- gene:Solyc06g082870.4
- gene:Solyc04g074300.3
- gene:Solyc11g006820.2
- gene:Solyc05g009380.4
- gene:Solyc07g053950.1
- gene:Solyc03g121660.3
- gene:Solyc05g056390.2
- gene:Solyc06g073800.3
- gene:Solyc02g087930.3
- gene:Solyc02g014310.4
- gene:Solyc07g063850.3
- gene:Solyc03g121060.4
- gene:Solyc06g083340.3
- gene:Solyc06g074010.3
- gene:Solyc10g081030.3
- gene:Solyc02g070780.4
- gene:Solyc08g007220.3
- gene:Solyc03g119780.4
- gene:Solyc08g005970.3
- gene:Solyc06g083180.4
- gene:Solyc07g008800.4
- gene:Solyc10g085850.1
- gene:Solyc11g030600.3
- gene:Solyc02g081810.4
- gene:Solyc12g044410.2
- gene:Solyc01g098100.2
- gene:Solyc08g075090.4
- gene:Solyc06g064470.4
- gene:Solyc09g010330.4
- gene:Solyc04g081200.3
- gene:Solyc06g082090.4
- gene:Solyc11g066950.2
- gene:Solyc01g010580.3
- gene:Solyc07g009350.4
- gene:Solyc07g005880.3
- gene:Solyc08g013950.1
- gene:Solyc05g013990.3
- gene:Solyc10g083600.2
- gene:Solyc03g098470.3
- gene:Solyc01g110390.2
- gene:Solyc06g065700.3
- gene:Solyc09g009900.4
- gene:Solyc02g094250.4
- gene:Solyc07g042570.3
- gene:Solyc01g090750.3
- gene:Solyc10g078450.2
- gene:Solyc02g079340.3
- gene:Solyc04g016380.3
- gene:Solyc12g021230.2
- gene:Solyc05g049950.3
- gene:Solyc01g097360.4
- gene:Solyc02g070875.1
- gene:Solyc02g080880.4
- gene:Solyc02g092480.4
- gene:Solyc08g081730.4
- gene:Solyc02g030460.2
- gene:Solyc05g009330.3
- gene:Solyc10g006070.3
- gene:Solyc04g074990.3
- gene:Solyc08g006150.3
- gene:Solyc11g065670.1
- gene:Solyc10g083740.3
- gene:Solyc02g063085.1
- gene:Solyc12g006003.1
- gene:Solyc07g063900.3
- gene:Solyc06g007130.5.1
- gene:Solyc02g070640.3
- gene:Solyc01g091220.3
- gene:Solyc05g009220.3
- gene:Solyc07g052940.4
- gene:Solyc05g051000.3
- gene:Solyc06g084500.3
- gene:Solyc03g093480.3
- gene:Solyc02g079415.1
- gene:Solyc01g008370.3
- gene:Solyc03g114370.4
- gene:Solyc01g079410.3
- gene:Solyc06g068400.3
- gene:Solyc07g056060.4
- gene:Solyc02g066980.1
- gene:Solyc09g074230.4
- gene:Solyc03g121600.4
- gene:Solyc02g071930.2
- gene:Solyc01g079980.3
- gene:Solyc01g007170.4
- gene:Solyc10g086180.2
- gene:Solyc10g005335.1
- gene:Solyc06g082080.3
- gene:Solyc12g088220.2
- gene:Solyc08g078520.4
- gene:Solyc03g121760.3
- gene:Solyc06g005980.4
- gene:Solyc08g076370.3
- gene:Solyc02g071110.3
- gene:Solyc07g055950.3
- gene:Solyc10g075100.2
- gene:Solyc09g011490.3
- gene:Solyc11g006250.2
- gene:Solyc09g009540.4
- gene:Solyc03g019760.4
- gene:Solyc06g069570.3
- gene:Solyc08g066680.3
- gene:Solyc05g015490.4
- gene:Solyc01g079750.3
- gene:Solyc02g088820.4
- gene:Solyc08g074620.3
- gene:Solyc10g005330.3
- gene:Solyc09g089530.3
- gene:Solyc03g025320.4
- gene:Solyc05g043330.3
- gene:Solyc01g007800.3
- gene:Solyc09g097770.3
- gene:Solyc05g055990.4
- gene:Solyc02g085580.4
- gene:Solyc03g031760.4
- gene:Solyc08g075240.3
- gene:Solyc06g069790.4
- gene:Solyc12g008650.2
- gene:Solyc10g081260.2
- gene:Solyc01g109180.4
- gene:Solyc12g088650.2
- gene:Solyc05g009660.4
- gene:Solyc01g095970.3
- gene:Solyc03g117360.4
- gene:Solyc02g080260.4
- gene:Solyc04g074080.3
- gene:Solyc06g074390.3
- gene:Solyc11g045330.2
- gene:Solyc05g018510.3
- gene:Solyc04g072310.3
- gene:Solyc09g007920.4
- gene:Solyc03g044300.3
- gene:Solyc05g054190.4
- gene:Solyc04g005860.3
- gene:Solyc01g007870.3
- gene:Solyc01g096190.3
- gene:Solyc01g087780.2
- gene:Solyc01g056850.3
- gene:Solyc04g054880.3
- gene:Solyc06g068800.3
- gene:Solyc08g068100.3
- gene:Solyc11g065350.2
- gene:Solyc09g018010.3
- gene:Solyc06g050170.4
- gene:Solyc04g016260.3
- gene:Solyc07g049430.3
- gene:Solyc03g123560.3
- gene:Solyc12g098225.1
- gene:Solyc04g014370.4
- gene:Solyc08g067260.4
- gene:Solyc07g006300.4
- gene:Solyc02g083860.3
- gene:Solyc04g072230.4
- gene:Solyc06g075010.4
- gene:Solyc07g007755.1
- gene:Solyc11g012130.2
- gene:Solyc07g053970.3
- gene:Solyc07g062700.3
- gene:Solyc08g023440.3
- gene:Solyc01g100760.2
- gene:Solyc01g100750.2
- gene:Solyc03g121440.4
- gene:Solyc09g082660.3
- gene:Solyc02g071610.3
- gene:Solyc02g067340.4
- gene:Solyc06g083440.3
- gene:Solyc12g013800.3
- gene:Solyc03g080160.3
- gene:Solyc11g072490.2
- gene:Solyc06g048600.3
- gene:Solyc02g092070.3
- gene:Solyc03g095970.3
- gene:Solyc01g087570.2
- gene:Solyc10g012070.4
- gene:Solyc04g078140.3
- gene:Solyc12g095990.2
- gene:Solyc06g068870.3
- gene:Solyc09g075570.1
- gene:Solyc02g081340.3
- gene:Solyc03g033660.4
- gene:Solyc06g007200.4
- gene:Solyc01g104400.3
- gene:Solyc07g065840.2
- gene:Solyc10g008830.2
- gene:Solyc10g086570.3
- gene:Solyc03g025740.4
- gene:Solyc11g066820.2
- gene:Solyc05g009990.4
- gene:Solyc02g078230.2
- gene:Solyc08g061610.4
- gene:Solyc10g080940.3
- gene:Solyc07g065970.1
- gene:Solyc11g012460.3
- gene:Solyc02g089080.2
- gene:Solyc03g063880.3
- gene:Solyc03g082920.4
- gene:Solyc03g095490.3
- gene:Solyc06g150137.1
- gene:Solyc09g090580.3
- gene:Solyc11g013000.2
- gene:Solyc09g075370.3
- gene:Solyc01g008360.3
- gene:Solyc01g103590.4
- gene:Solyc06g007310.4
- gene:Solyc11g013110.2
- gene:Solyc12g044800.3
- gene:Solyc09g092380.3
- gene:Solyc10g054780.2
- gene:Solyc04g072450.3
- gene:Solyc08g079260.3
- gene:Solyc03g119690.3
- gene:Solyc06g061027.1
- gene:Solyc12g100060.1
- gene:Solyc07g005810.3
- gene:Solyc01g103220.3
- gene:Solyc09g083370.3
- gene:Solyc10g049850.3
- gene:Solyc11g069910.2
- gene:Solyc04g072047.1
- gene:Solyc11g018770.3
- gene:Solyc09g007540.3
- gene:Solyc07g006380.3
- gene:Solyc01g106360.3
- gene:Solyc05g047690.3
- gene:Solyc02g005325.1
- gene:Solyc06g071000.3
- gene:Solyc01g079240.3
- gene:Solyc07g005760.3
- gene:Solyc07g054760.1
- gene:Solyc01g094700.4
- gene:Solyc00g500358.1
- gene:Solyc05g056510.3
- gene:Solyc07g054780.1
- gene:Solyc02g080500.3
- gene:Solyc07g043360.1
- gene:Solyc01g112060.4
- gene:Solyc12g014120.3
- gene:Solyc09g074510.3
- gene:Solyc06g074980.3
- gene:Solyc07g042910.4
- gene:Solyc01g109360.3
- gene:Solyc01g103510.4
- gene:Solyc05g054315.1
- gene:Solyc03g114100.1
- gene:Solyc04g076060.3
- gene:Solyc12g056940.2
- gene:Solyc12g055840.2
- gene:Solyc02g091190.4
- gene:Solyc11g069860.3
- gene:Solyc05g053550.3
- gene:Solyc01g107330.4
- gene:Solyc01g099100.4
- gene:Solyc10g078240.2
- gene:Solyc07g006810.3
- gene:Solyc10g047360.2
- gene:Solyc10g080710.2
- gene:Solyc07g005390.3
- gene:Solyc04g009770.3
- gene:Solyc03g118390.3
- gene:Solyc01g022750.3
- gene:Solyc04g016520.3
- gene:Solyc05g017860.3
- gene:Solyc02g021360.3
- gene:Solyc05g023740.3
- gene:Solyc01g106740.4
- gene:Solyc10g007350.4
- gene:Solyc04g071990.3
- gene:Solyc04g082980.2
- gene:Solyc06g062940.4
- gene:Solyc08g077780.3
- gene:Solyc11g022540.3
- gene:Solyc06g053630.3
- gene:Solyc04g009410.3
- gene:Solyc11g008710.2
- gene:Solyc04g008800.3
- gene:Solyc04g082590.3
- gene:Solyc07g032740.4
- gene:Solyc12g020050.2
- gene:Solyc04g076300.4
- gene:Solyc03g121950.3
- gene:Solyc04g049180.3
- gene:Solyc05g006490.4
- gene:Solyc04g008660.4
- gene:Solyc09g009040.3
- gene:Solyc02g076840.3
- gene:Solyc04g082640.3
- gene:Solyc10g076890.3
- gene:Solyc06g082595.1
- gene:Solyc06g068710.3
- gene:Solyc10g007390.3
- gene:Solyc10g086190.3
- gene:Solyc02g081660.3
- gene:Solyc07g006280.3
- gene:Solyc12g009560.2
- gene:Solyc02g030110.2
- gene:Solyc03g079940.3
